Schematic diagram for NDV exploitation of ATP11c–CDC50A-mediated PS asymmetry to facilitate viral replication cycle
Newcastle disease virus exploits the phospholipid flippase ATP11c–CDC50A complex to promote viral infection. Dandan Zhang, et al. J Biol Chem. 2025 Sep;301(9). PMC12446626, F7

Schematic diagram for NDV exploitation of ATP11c–CDC50A-mediated PS asymmetry to facilitate viral replication cycle. The ATP11c–CDC50A complex maintains inner-leaflet PS asymmetry, enabling NDV M protein oligomerization at PS-rich domains to drive membrane curvature and virion assembly. In ATP11c-KO or CDC50A-mutant (D193G/K319E) cells, disrupted flippase activity reduces PS flipping efficiency, impairing M recruitment and viral budding. Dashed lines indicate mechanistic disruptions observed in functional assays. Colocalization of M with PS and reduced viral titers in KO models highlight the pathway’s necessity for NDV replication. M, M protein; NDV, Newcastle disease virus; PS, phosphatidylserine
